MNXR164043: reaction in the MetaNetX namespace

Reaction: a [3-mercaptopyruvate sulfurtransferase]-L-cysteine (MNXM1089836) + diphosphate (MNXM11) + a 5-carboxymethylaminomethyl-2-thiouridine34 in tRNA (MNXM722272) + AMP (MNXM728294) + Acceptor (MNXM8975) = a [3-mercaptopyruvate sulfurtransferase]-S-sulfanyl-L-cysteine (MNXM1089837) + a reduced two electron carrier (MNXM36) + ATP (MNXM3) + a 5-carboxymethylaminomethyluridine34 in tRNA (MNXM729134)
Not balanced or not checked.
Compounds:
- a [3-mercaptopyruvate sulfurtransferase]-L-cysteine (MNXM1089836; metacycM:TUM1-L-cysteine), C3H5NOS*2, charge 0, SMILES [*]N[C@@H](CS)C([*])=O
- diphosphate (MNXM11; chebi:33019), HO7P2, charge -3, SMILES [H]OP(=O)([O-])OP(=O)([O-])[O-]
- a 5-carboxymethylaminomethyl-2-thiouridine34 in tRNA (MNXM722272; metacycM:tRNA-containing-5-CarbMeAminome-2-ThioU), C12H15N3O13P2S*2, charge -2, SMILES [*]OP(=O)([O-])OC[C@H]1O[C@@H](N2C=C(C[NH2+]CC(=O)[O-])C(=O)NC2=S)[C@H](O)[C@@H]1OP(=O)([O-])O[*]
- AMP (MNXM728294; chebi:456215), C10H12N5O7P, charge -2, SMILES NC1=NC=NC2=C1N=CN2[C@@H]1O[C@H](COP(=O)([O-])[O-])[C@@H](O)[C@H]1O
- Acceptor (MNXM8975; keggC:C00028)
- a [3-mercaptopyruvate sulfurtransferase]-S-sulfanyl-L-cysteine (MNXM1089837; metacycM:TUM1-S-sulfanylcysteine), C3H5NOS2*2, charge 0, SMILES [*]N[C@@H](CSS)C([*])=O
- a reduced two electron carrier (MNXM36; metacycM:Donor-H2), H4*, charge 0, SMILES [H][*]([H])([H])[H]
- ATP (MNXM3; chebi:30616), C10H12N5O13P3, charge -4, SMILES NC1=NC=NC2=C1N=CN2[C@@H]1O[C@H](COP(=O)([O-])OP(=O)([O-])OP(=O)([O-])[O-])[C@@H](O)[C@H]1O
- a 5-carboxymethylaminomethyluridine34 in tRNA (MNXM729134; metacycM:tRNA-containing-5-CarbMeAminome-uridine), C12H15N3O14P2*2, charge -2, SMILES [*]OP(=O)([O-])OC[C@H]1O[C@@H](N2C=C(C[NH2+]CC(=O)[O-])C(=O)NC2=O)[C@H](O)[C@@H]1OP(=O)([O-])O[*]
EC numbers: 2.8.1

The same reaction in each source database:
- MetaCyc RXN-18706: a [3-mercaptopyruvate sulfurtransferase]-S-sulfanyl-L-cysteine + a 5-carboxymethylaminomethyluridine34 in tRNA + ATP + a reduced two electron carrier => a 5-carboxymethylaminomethyl-2-thiouridine34 in tRNA + a [3-mercaptopyruvate sulfurtransferase]-L-cysteine + AMP + diphosphate + an oxidized electron carrier + H+
